Oda2006_TollLikeR (BioModels MODEL2463683119) (part 1 of 5)

Publication: PMID 16738560

Compartments: default;  ; vesicle; endosome; early endosome; late endosome; ER; phagosome;   

Species
- TLR1 [ ]: symbol s1; protein
- TLR4 [ ]: symbol s4; protein
- TLR5 [ ]: symbol s5; protein
- TLR6 [ ]: symbol s6; protein
- TLR7 [endosome]: symbol s7; protein. PMID: 14579267
- TLR8 [endosome]: symbol s8; protein. PMID: 14579267
- TLR10 [ ]: symbol s10; protein
- MD-2 [ ]: symbol s23; protein
- IRAK4 [ ]: symbol s29; protein
- MD-2 [ ]: symbol s35; protein
- Complex(TLR4/MD-2) [ ]: symbol s38; protein
- TIRAP [ ]: symbol s39; protein
- TICAM1 [ ]: symbol s40; protein
- TICAM2 [ ]: symbol s41; protein
- CD14 [ ]: symbol s42; protein
- TIR domain [ ]: symbol s43; protein
- Complex(TIRAP/TIR domain) [ ]: symbol s44; protein
- sTLR4 [ ]: symbol s47; protein
- Complex(MD-2/sTLR4) [ ]: symbol s48; protein
- Uev1A [ ]: symbol s69; protein
- Ubc13 [ ]: symbol s70; protein
- TRAF6 [ ]: symbol s31; protein
- TRAF6 [ ]: symbol s62; protein
- CYLD [ ]: symbol s77; protein
- a153_degraded [ ]: symbol s89; degraded
- IKK_gamma [ ]: symbol s118; protein
- MKK6 [ ]: symbol s115; protein
- p38_alpha_ MAPK [  ]: symbol s120; protein
- Elk-1 [  ]: symbol s122; protein
- Elk-1 (phosphorylated, phosphorylated) [  ]: symbol s124; protein
- ATF2 [  ]: symbol s123; protein
- ATF2 (phosphorylated) [  ]: symbol s125; protein
- MKK7 [ ]: symbol s127; protein
- MKK7 (phosphorylated, phosphorylated) [ ]: symbol s129; protein
- JNK [ ]: symbol s130; protein
- JNK (phosphorylated) [ ]: symbol s131; protein
- TAB2_br_TAB3 [ ]: symbol s60; protein
- TAK1 [ ]: symbol s59; protein
- TAB1 [ ]: symbol s61; protein
- Complex(TAB2_br_TAB3/TAK1/TAB1) [ ]: symbol s72; protein
- Complex(Ubc13/Uev1A/TRAF6/TAB2_br_TAB3/TAK1/TAB1) (ubiquitinated, phosphorylated, phosphorylated) [ ]: symbol s157; protein
- Complex(Ubc13/Uev1A/TRAF6/TAB2_br_TAB3/TAK1/TAB1) (ubiquitinated, phosphorylated, ubiquitinated, phosphorylated) [ ]: symbol s162; protein
- Complex(Ubc13/Uev1A/TRAF6/TAB2_br_TAB3/TAK1/TAB1) (ubiquitinated, phosphorylated, ubiquitinated, phosphorylated, phosphorylated) [ ]: symbol s167; protein
- Complex(Ubc13/Uev1A/TRAF6/TAB2_br_TAB3/TAK1/TAB1) (ubiquitinated, phosphorylated, ubiquitinated, phosphorylated, phosphorylated, phosphorylated, phosphorylated, phosphorylated) [ ]: symbol s178; protein
- Complex(Ubc13/Uev1A/TRAF6/TAB2_br_TAB3/TAK1/TAB1) (ubiquitinated, phosphorylated, ubiquitinated, phosphorylated, phosphorylated, phosphorylated, phosphorylated) [ ]: symbol s183; protein
- PP2C_beta_ -1 [ ]: symbol s184; protein
- PP2C_epsilon [ ]: symbol s185; protein
- IKK_gamma [ ]: symbol s186; protein
- Akt [ ]: symbol s196; protein
- p38_beta_ 2MAPK [  ]: symbol s202; protein
- CKII [ ]: symbol s230; protein
- UbcH5 [  ]: symbol s252; protein
- I_kappa_ B_alpha (phosphorylated, phosphorylated, ubiquitinated, ubiquitinated) [ ]: symbol s255; protein
- a454_degraded [ ]: symbol s258; degraded
- TICAM1* [ ]: symbol s263; protein
- TICAM2* [ ]: symbol s264; protein
- PKR [ ]: symbol s265; protein
- PKR [ ]: symbol s266; protein
- PKR (phosphorylated, phosphorylated) [ ]: symbol s267; protein
- dsRNA [default]: symbol s268; simple molecule
- eIF2_alpha [ ]: symbol s269; protein
- eIF2_alpha (phosphorylated) [ ]: symbol s270; protein
- protein_br_systhesis [ ]: symbol s271; phenotype
- Complex(TRAF6/PKR) (phosphorylated, phosphorylated) [ ]: symbol s272; protein
- IKK_epsilon [ ]: symbol s273; protein
- TBK1 [ ]: symbol s274; protein
- ISRE [  ]: symbol s279; protein
- IRF3 [ ]: symbol s275; protein
- IRF3 (phosphorylated, phosphorylated) [ ]: symbol s276; protein
- Complex(ISRE/IRF3) (phosphorylated, phosphorylated) [  ]: symbol s280; protein
- IRF3 (phosphorylated) [ ]: symbol s282; protein
- TBK1* [ ]: symbol s283; protein
- IKK_epsilon_ * [ ]: symbol s284; protein
- Complex(RIP1/TRAF6/TICAM1*) [ ]: symbol s288; protein
- RIP1 [ ]: symbol s289; protein
- RIP3 [ ]: symbol s290; protein
- ECSIT [ ]: symbol s292; protein
- TOLLIP (phosphorylated) [ ]: symbol s296; protein
- TOLLIP (phosphorylated, ubiquitinated) [ ]: symbol s297; protein
- a523_degraded [ ]: symbol s298; degraded
- TLR1/2 ligand [default]: symbol s303; simple molecule
- TLR2/6 ligand [default]: symbol s304; simple molecule
- TLR2 ligand [default]: symbol s305; simple molecule
- TLR10 ligand [default]: symbol s306; simple molecule
- TLR1/10 ligand [default]: symbol s307; simple molecule
- TLR2/10 ligand [default]: symbol s308; simple molecule
- TLR5 ligand [default]: symbol s309; simple molecule
- TLR4 ligand [default]: symbol s310; simple molecule
- TLR7 ligand [default]: symbol s312; simple molecule
- TLR8 ligand [default]: symbol s313; simple molecule
- Complex(Cdc42/GDP) [ ]: symbol s389; protein
- Complex(Rac1/GDP) [ ]: symbol s390; protein
- Complex(Rac1/GTP) [ ]: symbol s391; protein
- Complex(Cdc42/GTP) [ ]: symbol s392; protein
- TLR2 [ ]: symbol s2; protein
- Complex(TLR2/TLR2 ligand) [ ]: symbol s395; protein
- Complex(TLR2/TLR2 ligand) (phosphorylated, phosphorylated) [ ]: symbol s396; protein
- Complex(PI3K (p110)/PI3K (p85)) [ ]: symbol s403; protein
- PI4,5-P_sub_2 [ ]: symbol s411; simple molecule
- PI3,4,5-P_sub_3 [ ]: symbol s412; simple molecule
- MyD88 [ ]: symbol s28; protein
- Complex(TIR domain/TIRAP/MyD88) [ ]: symbol s46; protein
- Complex(TIR domain/MyD88) [ ]: symbol s51; protein
- MyD88 (phosphorylated) [ ]: symbol s419; protein
- Complex(TLR4 ligand/TLR4/MD-2) [ ]: symbol s423; simple molecule
- LBP [ ]: symbol s424; protein
- Complex(TLR1/TLR2/TLR1/2 ligand) [ ]: symbol s425; protein
- Complex(TLR6/TLR2/TLR2/6 ligand) [ ]: symbol s427; protein
- IKK_alpha [ ]: symbol s116; protein
- PDK1 [ ]: symbol s413; protein
- Vav1 [ ]: symbol s443; protein
- Vav1 (phosphorylated) [ ]: symbol s444; protein
- src-related_br_tyrosine kinase [ ]: symbol s445; protein
- src-related_br_tyrosine kinase* [ ]: symbol s446; protein
- Complex(TLR7/TLR7 ligand) [endosome]: symbol s448; protein
- Complex(TLR9/TLR9 ligand) [late endosome]: symbol s452; protein
- Complex(TLR8/TLR8 ligand) [endosome]: symbol s453; protein
- Complex(TLR1/TLR10/TLR1/10 ligand) [ ]: symbol s455; protein
- Complex(TLR2/TLR10/TLR2/10 ligand) [ ]: symbol s456; protein
- Complex(TLR10/TLR10 ligand) [ ]: symbol s457; protein
- Complex(TLR5/TLR5 ligand) [ ]: symbol s458; protein
- TLR11 [ ]: symbol s461; protein
- TLR11 ligand [default]: symbol s462; simple molecule
- Complex(TLR11/TLR11 ligand) [ ]: symbol s464; protein
- TLR3 ligand [default]: symbol s311; simple molecule
- Complex(GDP/Ras) [ ]: symbol s468; simple molecule
- Complex(GTP/Ras) [ ]: symbol s469; simple molecule
- CpG DNA [ ]: symbol s470; simple molecule
- Complex(Ras/GTP/TLR9/TLR9 ligand) [ ]: symbol s475; protein
- TLR9 ligand [default]: symbol s477; simple molecule
- Rin1 [ ]: symbol s478; protein
- Complex(Rin1/Ras/GTP) [ ]: symbol s480; protein
- Complex(Rab5/GTP) [ ]: symbol s482; protein
- Complex(Rab5/GDP) [ ]: symbol s483; protein
- EEA1 [ ]: symbol s491; protein
- PI [early endosome]: symbol s500; simple molecule
- PI(3)P [early endosome]: symbol s501; simple molecule
- Rabex-5 [ ]: symbol s508; protein
- Rabaptin-5 [ ]: symbol s509; protein
- Complex(Rabaptin-5/Rabex-5) [ ]: symbol s510; protein
- Complex(NSF/Syntaxin 13) [ ]: symbol s513; protein
- PAK1 [ ]: symbol s514; protein
- EEA1 [ ]: symbol s521; protein
- Complex(EEA1/PI(3)P) [early endosome]: symbol s522; protein
- Complex(NSF/Syntaxin 13/EEA1/PI(3)P/Rab5/GTP) [early endosome]: symbol s526; protein
- NSF [ ]: symbol s527; protein
- Syntaxin 13 [ ]: symbol s528; protein
- MEKK1 [ ]: symbol s442; protein
- full-length_br_MEKK1 [ ]: symbol s583; protein
- Src kinases [ ]: symbol s588; protein
- Src kinases* [ ]: symbol s589; protein
- PP1 [ ]: symbol s590; protein
- PLC_gamma [ ]: symbol s593; protein
- PLC_gamma (phosphorylated) [ ]: symbol s594; protein
- IP3 [ ]: symbol s595; simple molecule
- DAG [ ]: symbol s596; simple molecule
- IBtk [ ]: symbol s597; protein
- Sab [ ]: symbol s599; protein
- c-Cbl [ ]: symbol s601; protein
- c-Cbl (phosphorylated) [ ]: symbol s602; protein
- BTK [ ]: symbol s584; protein
- Complex(IBtk/BTK) [ ]: symbol s598; protein
- Complex(Sab/BTK) [ ]: symbol s600; protein
- BTK (phosphorylated, phosphorylated, ubiquitinated) [ ]: symbol s586; protein
- a1115_degraded [ ]: symbol s604; degraded
- LPS [default]: symbol s612; simple molecule
- MKK3 [ ]: symbol s113; protein
- MKK4 [ ]: symbol s114; protein
- MKK4 (phosphorylated, phosphorylated) [ ]: symbol s128; protein
- TPL2_br_(p52) [ ]: symbol s615; protein
- TPL2_br_(p58) [ ]: symbol s614; protein
- TPL2_br_(p58) (phosphorylated) [ ]: symbol s618; protein
- a1159_degraded [ ]: symbol s622; degraded
- a1146_degraded [ ]: symbol s624; degraded
- ERK1_br_ERK2 [ ]: symbol s570; protein
- ERK1_br_ERK2 (phosphorylated, phosphorylated) [ ]: symbol s572; protein
- MKK1 [ ]: symbol s437; protein
- MKK1 (phosphorylated, phosphorylated) [ ]: symbol s438; protein
- Raf-1 [ ]: symbol s434; protein
- Raf-1 (phosphorylated, phosphorylated) [ ]: symbol s627; protein
- Raf-1 (phosphorylated, phosphorylated, phosphorylated, phosphorylated) [ ]: symbol s630; protein
- Raf-1 (phosphorylated, phosphorylated, phosphorylated, phosphorylated, phosphorylated) [ ]: symbol s631; protein
- 14-3-3 [ ]: symbol s636; protein
- Raf-1 (phosphorylated) [ ]: symbol s637; protein
- Complex(Raf-1/14-3-3) (phosphorylated) [ ]: symbol s640; protein
- PP2A_br_A subunit [ ]: symbol s635; protein
- PP2A_br_C subunit [ ]: symbol s641; protein
- PP2A_br_B subunit [ ]: symbol s642; protein
- Complex(PP2A_br_A subunit/PP2A_br_C subunit) [ ]: symbol s643; protein
- Complex(PP2A_br_B subunit/PP2A_br_C subunit/PP2A_br_A subunit) [ ]: symbol s645; protein
- KSR1 [ ]: symbol s634; protein
- KSR1 (phosphorylated) [ ]: symbol s646; protein
- Complex(14-3-3/KSR1/MKK1) (phosphorylated) [ ]: symbol s648; protein
- Complex(KSR1/MKK1) [ ]: symbol s649; protein
- Complex(KSR1/MKK1/Raf-1/ERK1_br_ERK2) (phosphorylated, phosphorylated, phosphorylated, phosphorylated) [ ]: symbol s651; protein
- Complex(ERK1_br_ERK2/MKK1/Raf-1/KSR1) (phosphorylated, phosphorylated, phosphorylated, phosphorylated, phosphorylated) [ ]: symbol s657; protein
- Complex(KSR1/MKK1/Raf-1/ERK1_br_ERK2) (phosphorylated, phosphorylated, phosphorylated, phosphorylated, phosphorylated, phosphorylated, phosphorylated) [ ]: symbol s661; protein
- Complex(KSR1/MKK1/Raf-1/ERK1_br_ERK2) (phosphorylated, phosphorylated, phosphorylated, phosphorylated, phosphorylated, phosphorylated, phosphorylated, phosphorylated, phosphorylated) [ ]: symbol s664; protein
- Complex(Raf-1/MKK1/KSR1) (phosphorylated, phosphorylated, phosphorylated, phosphorylated, phosphorylated, phosphorylated, phosphorylated) [ ]: symbol s666; protein
- C-TAK1 [ ]: symbol s670; protein
- NIK [ ]: symbol s200; protein
- NIK (phosphorylated) [ ]: symbol s671; protein
- KSR2 [ ]: symbol s672; protein
- Complex(KSR2/TPL2_br_(p58)) (phosphorylated) [ ]: symbol s673; protein
- IRAK-M [ ]: symbol s674; protein
- Complex(TIR domain/TOLLIP/IRAK1c/IRAK4/MyD88/TIRAP) [ ]: symbol s686; protein
- caspase 3 [ ]: symbol s752; protein
- TLR3 [vesicle]: symbol s3; protein. PMID: 12960343
- Complex(TLR3/TLR3 ligand) [vesicle]: symbol s460; protein
- Complex(TLR3/TLR3 ligand) (phosphorylated, phosphorylated) [vesicle]: symbol s768; protein
- Complex(RhoA/GTP) [ ]: symbol s776; protein
- Complex(RhoA/GDP) [ ]: symbol s777; protein
- TLR9 [early endosome]: symbol s788; protein
- PI3,4-P_sub_2 [ ]: symbol s799; simple molecule
- phosphatidyl_br_serine [ ]: symbol s800; simple molecule
- hnRNP A1 [  ]: symbol s803; protein
- hnRNP A1 (phosphorylated, phosphorylated, phosphorylated) [  ]: symbol s804; protein
- RNA_br_metabolism [  ]: symbol s805; phenotype
- PI(4)P5K [ ]: symbol s807; protein
- PI(4)P5K* [ ]: symbol s808; protein
- PI4-P [ ]: symbol s809; simple molecule
- phosphatidic_br_acid [ ]: symbol s810; simple molecule
- DAG kinase [ ]: symbol s811; protein
- DAG kinase* [ ]: symbol s812; protein
- RhoGDI [ ]: symbol s813; protein
- phosphatidyl_br_choline [ ]: symbol s814; simple molecule
- choline [ ]: symbol s815; simple molecule
- PLD [ ]: symbol s816; protein
- gp91_super_phox [ ]: symbol s817; protein
- p22_super_phox [ ]: symbol s818; protein
- p40_super_phox [ ]: symbol s821; protein
- p67_super_phox [ ]: symbol s822; protein
- ROS_br_production [phagosome]: symbol s838; phenotype
- PKC_alpha__br_PKC_beta_ II [ ]: symbol s839; protein
- PKC_alpha__br_PKC_beta_ II (phosphorylated) [ ]: symbol s841; protein
- PKC_alpha__br_PKC_beta_ II (phosphorylated, phosphorylated, phosphorylated) [ ]: symbol s843; protein
- PKC_alpha_    *_br_PKC_beta_ II (phosphorylated, phosphorylated, phosphorylated) [ ]: symbol s845; protein
- p47_super_phox [ ]: symbol s820; protein
- p47_super_phox (phosphorylated, phosphorylated, phosphorylated, phosphorylated, phosphorylated, phosphorylated) [ ]: symbol s823; protein
- Complex(gp91_super_phox/p22_super_phox/p47_super_phox/Rac1/GTP/p40_super_phox/p67_super_phox) (phosphorylated, phosphorylated, phosphorylated, phosphorylated, phosphorylated, phosphorylated) [phagosome]: symbol s837; protein
- PLC_beta_  II [ ]: symbol s847; protein
- PLC_beta_  II* [ ]: symbol s848; protein
- phosphatidic acid_br_phosphatase  [ ]: symbol s849; protein
- TLR9 [ER]: symbol s851; protein
- TLR9 ligand [early endosome]: symbol s852; simple molecule
- PLD* [ ]: symbol s853; protein
- MyD88s [ ]: symbol s869; protein
- sCD14 [default]: symbol s866; protein
- sTLR2 [ ]: symbol s864; protein
- Complex(sTLR2/CD14) [ ]: symbol s865; protein
- Complex(TLR2 ligand/sTLR2/sCD14) [ ]: symbol s868; simple molecule
- Complex(MyD88s/MyD88) [ ]: symbol s870; protein
- a385_degraded [ ]: symbol s871; degraded
- NOD1 [ ]: symbol s873; protein
- NOD2 [ ]: symbol s874; protein
- muramyl_br_dipeptide [default]: symbol s876; simple molecule
- diaminopimelic_br_   acid [default]: symbol s875; simple molecule
- NOD1* [ ]: symbol s881; protein
- NOD2* [ ]: symbol s882; protein
- TRIP6 [ ]: symbol s899; protein
- TRAF2 [ ]: symbol s903; protein
- reduced_br_Trx [ ]: symbol s909; protein
- oxidized_br_Trx [ ]: symbol s910; protein
- NADPH [ ]: symbol s913; simple molecule
- Trx_br_reductase [ ]: symbol s914; protein
- Complex(reduced_br_Trx/ASK1) [ ]: symbol s911; protein
- ASK1 [ ]: symbol s907; protein
- ASK1 (phosphorylated) [ ]: symbol s912; protein
- ASK1 (phosphorylated, phosphorylated) [ ]: symbol s915; protein
- MEKK3 [ ]: symbol s605; protein
- PI3-P [ ]: symbol s929; simple molecule
- ST2L [ ]: symbol s932; protein
- sST2 [ ]: symbol s933; protein
- Complex(ST2L/TIRAP/MyD88) [ ]: symbol s935; protein
- sST2_br_receptor [ ]: symbol s936; protein
- Complex(sST2/sST2_br_receptor) [ ]: symbol s937; protein
- TLR4 [  ]: symbol s938; gene
- TLR1 [  ]: symbol s939; gene
- TLR4 [  ]: symbol s940; rna
- TLR1 [  ]: symbol s941; rna
- SIGIRR [ ]: symbol s942; protein
- SIGIRR [ ]: symbol s943; protein
- Complex(TRAF6/SIGIRR) [ ]: symbol s946; protein
- Complex(TLR5/SIGIRR) [ ]: symbol s947; protein
- Complex(TLR5/SIGIRR/TRAF6) [ ]: symbol s948; protein
- Complex(TLR4/SIGIRR) [ ]: symbol s949; protein
- Complex(TLR4/SIGIRR/TRAF6) [ ]: symbol s950; protein
- Complex(TLR9/SIGIRR) [ ]: symbol s952; protein
- Complex(TLR9/SIGIRR/TRAF6) [ ]: symbol s953; protein
- TRAILR [ ]: symbol s954; protein
- a796_degraded [ ]: symbol s955; degraded
- a839_degraded [ ]: symbol s956; degraded
- FADD [ ]: symbol s958; protein
- pro-caspase8 [ ]: symbol s959; protein
- Complex(FADD/pro-caspase8) [ ]: symbol s960; protein
- caspase8 [ ]: symbol s961; protein
- NUR77 [  ]: symbol s962; protein
- NUR77* [  ]: symbol s963; protein
- Complex(RIP2/NOD1*) [ ]: symbol s890; protein
- Complex(RIP2/NOD2*) [ ]: symbol s891; protein
- Complex(RIP2/TRIP6/TRAF2) [ ]: symbol s902; protein
- Complex(TRIP6/RIP2/NOD1*) [ ]: symbol s905; protein
- RIP2 [ ]: symbol s892; protein
- TRAF6 (ubiquitinated) [ ]: symbol s968; protein
- Complex(IRAK1c/TRAF6/IRAK4/MyD88/TIR domain/TOLLIP) [ ]: symbol s977; protein
- IRAK2 [ ]: symbol s978; protein
- Complex(TIR domain/TIRAP/MyD88/IRAK4/IRAK2) [ ]: symbol s980; protein
- IRAK2c [ ]: symbol s981; protein. only in mouse
- IRAK2d [ ]: symbol s982; protein. only in mouse
- Triacetylated_br_lipoproteins [default]: symbol s984; simple molecule
- Soluble factors [default]: symbol s983; simple molecule
- Mycobacteria [default]: symbol s986; gene
- Gram(+) bacteria [default]: symbol s987; gene
- Lipoprotein [default]: symbol s988; simple molecule
- Lipopeptides [default]: symbol s989; simple molecule
- Bacteria [default]: symbol s990; gene
- Peptidoglycan [default]: symbol s991; simple molecule
- Lipoteichoic acid [default]: symbol s992; simple molecule
- Lipoarabinomannan [default]: symbol s993; simple molecule
- Staphylococcus_br_epidermidis [default]: symbol s994; gene
- Glycoinositol-_br_phospholipids [default]: symbol s997; simple molecule
- Treponema_br_maltophilum [default]: symbol s998; gene
- Glycolipids [default]: symbol s999; simple molecule
- Neisseria [default]: symbol s1000; gene
- Porins [default]: symbol s1001; simple molecule
- Leptospira_br_interrogans [default]: symbol s1002; gene
- Porphyromonas_br_gingivalis [default]: symbol s1003; gene
- Atypical_br_lipopolysaccharide [default]: symbol s1004; simple molecule
- Fungi [default]: symbol s1005; gene
- Zymosan [default]: symbol s1006; simple molecule
- HSP70 [default]: symbol s1008; simple molecule
- Viruses [default]: symbol s1009; gene
- Gram(-) bacteria [default]: symbol s1010; gene
- Plants [default]: symbol s1011; gene
- Taxol [default]: symbol s1012; simple molecule
- RS virus [default]: symbol s1013; gene
- MMT virus [default]: symbol s1015; gene
- HSP60 [default]: symbol s1018; simple molecule
- Type III repeat extra_br_domain A of fibronectin [default]: symbol s1019; simple molecule
- Oligosaccharides_br_of hyaluronic acid [default]: symbol s1020; simple molecule
- Polysaccharide fragment_br_of heparan sulphate [default]: symbol s1021; simple molecule
- Fibrinogen [default]: symbol s1022; simple molecule
- Flagellin [default]: symbol s1024; simple molecule
- Mycoplasma [default]: symbol s1025; gene
- ssRNA [default]: symbol s1027; simple molecule
- Synthetic compounds [default]: symbol s1028; gene
- Imidazoquinoline [default]: symbol s1029; simple molecule
- Loxoribine [default]: symbol s1030; simple molecule
- Bropirimine [default]: symbol s1031; simple molecule
- Unmethylated_br_CpG DNA [default]: symbol s1032; simple molecule
- CsgA [default]: symbol s1036; simple molecule
- Salmonella_br_enterica  [default]: symbol s1037; gene
- Klebsiella [default]: symbol s1038; gene
- Outer membrane_br_protein A [default]: symbol s1039; simple molecule
- Pseudomonas _br_aerug. [default]: symbol s1040; gene
- Mannuronic_br_acid polymer [default]: symbol s1041; simple molecule
- Borrelia_br_Burgdorferi [default]: symbol s1042; gene
- Outer surface_br_protein A lipoprotein [default]: symbol s1043; simple molecule
- Mycobacterium_br_ tuberculosis  [default]: symbol s1045; gene
- STF [default]: symbol s1046; simple molecule
- Diacetylated_br_lipopeptides [default]: symbol s1047; simple molecule
- CpG chromatin-_br_IgG2a complexes [default]: symbol s1048; simple molecule
- mRNA [default]: symbol s1049; simple molecule
- Host [default]: symbol s1007; gene. PMID: 15178705
- _beta_ -defensin2 [default]: symbol s1050; simple molecule
- Neisseria_br_Meningitides [default]: symbol s985; gene
- Clamydia_br_pneumoniae [default]: symbol s1017; gene
- Phenol-soluble_br_modulin [default]: symbol s995; simple molecule
- Trypanosoma_br_cruzi [default]: symbol s996; gene
- Parasite [default]: symbol s1051; gene
- Toxoplasma_br_gondii [default]: symbol s1034; gene
- Uropathogenic_br_bacteria [default]: symbol s1033; gene
- Diacyl_br_lipopeptides [default]: symbol s1026; simple molecule
- profilin-like_br_protein [default]: symbol s1035; simple molecule
- Envelope_br_protein [default]: symbol s1016; simple molecule
- Fusion_br_protein [default]: symbol s1014; simple molecule
- ? [default]: symbol s1052; simple molecule
- PI3K(p150) [ ]: symbol s1055; protein
- PI3K (p110) [ ]: symbol s1058; protein
- PI3K (p85) [ ]: symbol s1059; protein
- Complex(PI3K (p110)/PI3K(p85)*) [ ]: symbol s1060; protein
- PDK2 [ ]: symbol s414; protein
- MEKK1* [ ]: symbol s1061; protein
- MEKK1* (ubiquitinated) [ ]: symbol s1062; protein
- a1901_degraded [ ]: symbol s1063; degraded
- PAK1* [ ]: symbol s1064; protein
- PAK1* (phosphorylated) [ ]: symbol s1065; protein
- Raf-1* [ ]: symbol s1066; protein
- Raf-1* (phosphorylated, phosphorylated) [ ]: symbol s1067; protein
- TOLLIP* [ ]: symbol s1068; protein
- c-Jun [  ]: symbol s1069; protein
- c-Fos [  ]: symbol s1070; protein
- PP2B [  ]: symbol s1076; protein
- a1910_degraded [  ]: symbol s1077; degraded
- a1909_degraded [  ]: symbol s1078; degraded
- Complex(c-Jun/c-Fos) (phosphorylated, phosphorylated, phosphorylated, phosphorylated, phosphorylated, phosphorylated, phosphorylated, phosphorylated) [  ]: symbol s1079; protein
- c-Jun (phosphorylated, phosphorylated) [  ]: symbol s1081; protein
- c-jun [  ]: symbol s1082; gene
- c-fos [  ]: symbol s1083; gene
- ERK1_br_ERK2 [  ]: symbol s1084; protein
- MKP [  ]: symbol s1085; protein
- pellino2 [ ]: symbol s1086; protein
- pellino1 [ ]: symbol s299; protein
- CRE site [  ]: symbol s1092; gene
- PKA [  ]: symbol s1104; protein
- Mnk1 [ ]: symbol s1105; protein
- Mnk2 [ ]: symbol s1106; protein
- Mnk1 (phosphorylated) [ ]: symbol s1107; protein
- Mnk2 (phosphorylated) [ ]: symbol s1108; protein
- c-Jun (phosphorylated, phosphorylated) [  ]: symbol s1073; protein
- c-Fos (phosphorylated, phosphorylated, phosphorylated, phosphorylated, phosphorylated, phosphorylated) [  ]: symbol s1071; protein
- eIF-4E [ ]: symbol s1112; protein
- eIF-4E (phosphorylated) [ ]: symbol s1113; protein
- MBP [ ]: symbol s1120; protein
- MBP (phosphorylated) [ ]: symbol s1121; protein
- HSP27 [ ]: symbol s1118; protein
- HSP27 (phosphorylated, phosphorylated, phosphorylated) [ ]: symbol s1119; protein
- HSP25 [ ]: symbol s1131; protein
- HSP25 (phosphorylated, phosphorylated) [ ]: symbol s1133; protein
- translation [ ]: symbol s1135; phenotype
- c-Myc [  ]: symbol s1136; protein
- c-Myc (phosphorylated, phosphorylated) [  ]: symbol s1137; protein
- cell cycle [  ]: symbol s1138; phenotype
- PDK1* [ ]: symbol s1139; protein
- PDK1* (phosphorylated) [ ]: symbol s1140; protein
- Akt* [ ]: symbol s1141; protein
- Akt* (phosphorylated) [ ]: symbol s1142; protein
- Akt* (phosphorylated, phosphorylated) [ ]: symbol s1143; protein
- BTK* [ ]: symbol s1144; protein
- BTK* (phosphorylated) [ ]: symbol s1145; protein
- BTK* (phosphorylated, phosphorylated) [ ]: symbol s1146; protein
- _kappa_ B site [  ]: symbol s1154; gene
- CpG [ ]: symbol s1161; simple molecule
- GSK3_beta (phosphorylated) [ ]: symbol s1163; protein
- CREB [  ]: symbol s1087; protein
- CREB [  ]: symbol s1088; protein
- Complex(CRE site/CREB) [  ]: symbol s1100; gene
- Complex(CRE site/CREB) (phosphorylated) [  ]: symbol s1102; gene
- Complex(CRE site/CREB) (phosphorylated, phosphorylated) [  ]: symbol s1103; gene
- CREB (phosphorylated, phosphorylated) [  ]: symbol s1169; protein
- Complex(pro-caspase9/NOD1*) [ ]: symbol s885; protein
- Complex(pro-caspase9/NOD2*) [ ]: symbol s886; protein
- caspase9 [ ]: symbol s888; protein
- pro-caspase9 [ ]: symbol s884; protein
- _beta_ -TrCP1 [  ]: symbol s253; protein
- MSK1 [  ]: symbol s1177; protein
- MSK1 (phosphorylated, phosphorylated) [  ]: symbol s1178; protein
- MSK1 (phosphorylated, phosphorylated, phosphorylated, phosphorylated, phosphorylated) [  ]: symbol s1179; protein
- HMG-14 [  ]: symbol s1181; protein
- histone H3 [  ]: symbol s1180; protein
- histone H3 (phosphorylated) [  ]: symbol s1182; protein
- HMG-14 (phosphorylated) [  ]: symbol s1183; protein
- transcription [  ]: symbol s1184; phenotype
- I_kappa_ B_alpha [  ]: symbol s1185; gene
- NF-_kappa_ B1 [ ]: symbol s1187; rna
- _beta_ TrCP2 [ ]: symbol s1188; protein
- NF-_kappa_ B1_br_(p105) [ ]: symbol s212; protein
- Complex(TPL2_br_(p58)/TPL2_br_(p52)/NF-_kappa_ B1_br_(p105)) [ ]: symbol s617; protein
- Complex(TPL2_br_(p58)/TPL2_br_(p52)/NF-_kappa_ B1_br_(p105)) (phosphorylated) [ ]: symbol s620; protein
- Complex(TPL2_br_(p52)/NF-_kappa_ B1_br_(p105)) [ ]: symbol s621; protein
- NF-_kappa_ B1_br_(p105) (phosphorylated, phosphorylated) [ ]: symbol s1189; protein
- a2069_degraded [ ]: symbol s1197; degraded
- UbcH5a [ ]: symbol s1198; protein
- IKK_beta [ ]: symbol s117; protein
- Complex(IKK_alpha/IKK_beta/IKK_gamma) [ ]: symbol s188; protein
- Complex(IKK_alpha/IKK_beta/IKK_gamma) [ ]: symbol s193; protein
- Complex(IKK_alpha/IKK_beta/IKK_gamma) (phosphorylated, phosphorylated) [ ]: symbol s195; protein
- Complex(IKK_alpha/IKK_beta/IKK_gamma) (phosphorylated) [ ]: symbol s433; protein
- Complex(IKK_gamma/IKK_alpha/IKK_beta) (phosphorylated, phosphorylated, phosphorylated) [ ]: symbol s1204; protein
- a2129_degraded [ ]: symbol s1228; degraded
- I_kappa_ B_beta (phosphorylated, phosphorylated, ubiquitinated) [ ]: symbol s1236; protein
- a2170_degraded [  ]: symbol s1243; degraded
- a2156_degraded [ ]: symbol s1251; degraded
- I_kappa_ B_alpha__br_I_kappa_ B_beta (phosphorylated, phosphorylated, ubiquitinated, ubiquitinated) [ ]: symbol s1220; protein